Antitumor effect of PARP inhibitors
Response prediction biomarkers and drug combinations of PARP inhibitors in prostate cancer. Yi-xin Chen, et al. Acta Pharmacol Sin. 2021 Dec;42(12):1970-1980. PMC8632930, F1

a PARP1 participates in multiple cellular processes, such as DNA repair, transcription, chromatin modification, and DNA replication. These roles facilitate genomic stability. b The interaction of PARP inhibitors and genetic aberrations in double-strand breaks (DSBs). PARP inhibitors induce DSBs by trapping PARP1 on DNA. The induced DSBs can be repaired via the HR or NHEJ pathway. Alternatively, impaired DNA repair function, especially impaired HR function, promotes the accumulation of DNA lesions and ultimately leads to cell death. Impaired DNA repair function is due to gene alterations such as BRCA1/2 mutations, ATM alterations, and CHD1 deletion. Androgen receptor inhibition (ADi) also exerts a synergistic effect with PARP inhibitors by impairing DNA repair function. c Synthetic lethality can be induced by PARP inhibitors under specific conditions. In HR-proficient cells, the DSBs induced by PARP inhibitors can be repaired by the proficient HR function. These types of cells are resistant to PARP inhibitors. However, alterations in genes associated with the HR function or the addition of a specific combination agent may induce cells toward the HRD phenotype. Under these conditions, PARP inhibitors can induce lethality. SSB single-strand break, SSBR/BER single-strand break repair/base excision repair, MMEJ microhomology-mediated end joining, NHEJ non-homologous end-joining, HR homologous recombination, HRD homologous recombination.

Possible Homo sapiens genes, matched automatically to the figure's text: SSB, CHD1, AR, XRCC1, CHD2, BRCA1, ATM, BRCA2, PALB2, RAD51, XRCC3, XRCC2
